Piperitenone (cpd01341) in ModelSEED biochemistry

formula C10H14O, charge 0, mass 150.0; SMILES CC1=CC(=O)C(=C(C)C)CC1; InChIKey HKZQJZIFODOLFR-UHFFFAOYSA-N

Synonyms: p-mentha-1,4(8)-dien-3-one

KEGG C01951; MetaCyc CPD-278; ChEBI 17304

Formed in:
- Isopiperitenone => Piperitenone (rxn02684, EC 5.3.3.11)
- (-)-Isopiperitenone => Piperitenone (rxn19951, EC 5.3.3.11)
- isopiperitenone => Piperitenone (rxn49417)